Organism: Saccharomyces cerevisiae S288C

Components:
- PET112 (Glutamyl-tRNA(Gln) amidotransferase subunit B, mitochondrial, UniProt P33893)
- GTF1 (Glutamyl-tRNA(Gln) amidotransferase subunit F, mitochondrial, UniProt P53260)
- HER2 (Glutamyl-tRNA(Gln) amidotransferase subunit A, mitochondrial, UniProt Q03557)

EC: 6.3.5.7
Evidence: physical interaction evidence used in manual assertion (ECO:0000353); intact:EBI-11702415

Complex: Glutamyl-tRNA(Gln) amidotransferase complex
Complex Portal accession: CPX-416
Also called: Glu-tRNA-dependent amidotransferase complex; GatCAB AdT complex; Glu-AdT complex

Generates glutaminyl-tRNA(Gln) in the mitochondrion. Cytosolic glutamyl-tRNA synthetase (ERS) is imported into mitochondria, where it constitutes the mitochondrial nondiscriminating ERS that generates the mitochondrial misacylated glutamyl-tRNA(Gln) substrate for the Glutamyl-tRNA(Gln) amidotransferase complex. The reaction takes place in the presence of glutamine and ATP through an activated gamma-phospho-Glu-tRNA(Gln).

Gene Ontology: glutaminyl-tRNAGln biosynthesis via transamidation (GO:0070681); mitochondrion (GO:0005739); glutaminyl-tRNA synthase (glutamine-hydrolyzing) activity (GO:0050567); glutamyl-tRNA(Gln) amidotransferase complex (GO:0030956)